Organism: Homo sapiens

Complexes listed under this subunit:
1. [this subunit] x2 [PDB; PDB:1rnf, PDB:2rnf]

Subunit: RNASE4